# Protein C-terminal S-farnesyl-L-cysteine
KEGG compound C04506

Properties:
- Formula: C20H33N2O3SR(C2H2NOR)n

Reactions:
- S-Adenosyl-L-methionine + Protein C-terminal S-farnesyl-L-cysteine <=> S-Adenosyl-L-homocysteine + Protein C-terminal S-farnesyl-L-cysteine methyl ester (R04496, EC 2.1.1.100)
- S-Farnesyl protein + H2O <=> Protein C-terminal S-farnesyl-L-cysteine + Peptide (R09845, EC 3.4.24.84, 3.4.22.-)
- Protein C-terminal S-farnesyl-L-cysteine + Methanol <=> Protein C-terminal S-farnesyl-L-cysteine methyl ester + H2O (R09846, EC 3.1.1.-)

Pathways:
- Terpenoid backbone biosynthesis (map00900)
- Biosynthesis of secondary metabolites (map01110)

Comment:
- Generic compound in reaction hierarchy

Cross-references:
- PubChem: 7120
- ChEBI: 17171
